# conserved hypothetical protein (PA2605); also called yheN

Organism: Pseudomonas aeruginosa PAO1
Location: Cytoplasmic
General function: tRNA processing
Specific function: sulfurtransferase activity